# References for The Phage Disruptin (Disruptin) Family (TC 1.M.16)

Holt, A., J. Cahill, J. Ramsey, C. Martin, C. O''Leary, R. Moreland, L.T. Maddox, T. Galbadage, R. Sharan, P. Sule, J.D. Cirillo, and R. Young. (2021). Phage-encoded cationic antimicrobial peptide required for lysis. J. Bacteriol. 204: JB0021421.
Khan, R.H., N.C. Rotich, A. Morris, T. Ahammad, B. Baral, I.D. Sahu, and G.A. Lorigan. (2023). Probing the Structural Topology and Dynamic Properties of gp28 Using Continuous Wave Electron Paramagnetic Resonance Spectroscopy. J Phys Chem B. [Epub: Ahead of Print]
Mehta, R.K., S. Shukla, S.G. Ramanand, V. Somnay, A.J. Bridges, T.S. Lawrence, and M.K. Nyati. (2021). Disruptin, a cell-penetrating peptide degrader of EGFR: Cell-Penetrating Peptide in Cancer Therapy. Transl Oncol 14: 101140.